Illustration of the strain-dependent alterations in STEP phosphorylation and proteolysis following mechanical stretch injury via the NMDAR and calcineurin pathways
In Vitro Stretch Injury Induces Time- and Severity-Dependent Alterations of STEP Phosphorylation and Proteolysis in Neurons. Mahlet N. Mesfin, et al. J Neurotrauma. 2012 Jul 1;29(10):1982-1998. PMC3390986, F9

Illustration of the strain-dependent alterations in STEP phosphorylation and proteolysis following mechanical stretch injury via the NMDAR and calcineurin pathways. Under physiological conditions, the phosphorylation state of STEP is regulated by a balance of PKA and calcineurin (CaN) signaling. Once activated (STEP★), STEP can proceed to affect numerous downstream pathways. After 50% sublethal stretch injury, calcium influx through the synpatic/NR2A-containing NMDARs results in increased STEP phosphorylation that is dependent on calcineurin through an unknown mechanism. After 80% lethal stretch injury, calcium influx through the extrasynaptic/NR2B-containing NMDARs causes STEP dephosphorylation and proteolysis via a non-calcineurin-mediated pathway (STEP, striatal-enriched tyrosine phosphatase; NMDA, N-methyl-d-aspartate; PKA, protein kinase A; ERK, extracellular signal-regulated kinases).

Candidate Homo sapiens genes, from OCR of the figure and alias matching: PRKACA, MAPK1, PRKACG, MAPK11, PTPN5, MAPK13, PRKACB, MAPK12, PRKAR1B, MAPK3, PRKAR1A, PRKAR2B, FYN, MAPK14, PRKAR2A
